MNXR200284: reaction in the MetaNetX namespace

Reaction: (3S,4R,6E)-3-hydroxy-4-methyloct-6-enoate + 4 a reduced ferredoxin [iron-sulfur] cluster + 4 H(+) + 2 O2 = (3R,4R,6E)-3-hydroxy-4-methyl-2-oxooct-6-enoate + 4 an oxidized ferredoxin [iron-sulfur] cluster + 3 H2O
Mass and charge balanced.
Compounds:
- (3S,4R,6E)-3-hydroxy-4-methyloct-6-enoate (MNXM1560011; metacycM:CPD-26319), C9H15O3, charge -1, SMILES C/C=C/C[C@@H](C)[C@@H](O)CC(=O)[O-]
- a reduced ferredoxin [iron-sulfur] cluster (MNXM169; metacycM:Reduced-ferredoxins), Fe2S2*8, charge 1, SMILES [*][*][Fe+2]1([*][*])[S-2][Fe+3]([*][*])([*][*])[S-2]1
- H(+) (MNXM1; mnx:PROTON), H, charge 1, SMILES [H+]
- O2 (MNXM735438; chebi:15379), O2, charge 0, SMILES O=O
- (3R,4R,6E)-3-hydroxy-4-methyl-2-oxooct-6-enoate (MNXM1560013; metacycM:CPD-26321), C9H13O4, charge -1, SMILES C/C=C/C[C@@H](C)[C@@H](O)C(=O)C(=O)[O-]
- an oxidized ferredoxin [iron-sulfur] cluster (MNXM178; metacycM:Oxidized-ferredoxins), Fe2S2*8, charge 2, SMILES [*][*][Fe+3]1([*][*])[S-2][Fe+3]([*][*])([*][*])[S-2]1
- H2O (WATER; mnx:WATER), H2O, charge 0, SMILES [H]O[H]
EC numbers: 1.14.15

The same reaction in each source database:
- MetaCyc RXN-23782: (3S,4R,6E)-3-hydroxy-4-methyloct-6-enoate + 2 dioxygen + 4 a reduced ferredoxin [iron-sulfur] cluster + 4 H+ => (3R,4R,6E)-3-hydroxy-4-methyl-2-oxooct-6-enoate + 4 an oxidized ferredoxin [iron-sulfur] cluster + 3 H2O
